MNXR178258: RXN-5984.c

Reaction: (4R,5S)-dethiobiotin + a sulfurated [sulfur carrier] = 4,5-secobiotin + an unsulfurated [sulfur carrier]
Not balanced or not checked.
Compounds:
- (4R,5S)-dethiobiotin (MNXM1020; chebi:149473), C10H17N2O3, charge -1, SMILES C[C@@H]1NC(=O)N[C@@H]1CCCCCC(=O)[O-]
- a sulfurated [sulfur carrier] (MNXM162398; metacycM:Sulfurated-Sulfur-Acceptors), H4S*, charge 0, SMILES [H]S[*]([H])([H])[H]
- 4,5-secobiotin (MNXM735361; metacycM:CPD-5662), C10H17N2O3S, charge -1, SMILES O=C([O-])CCCCCC1NC(=O)NC1CS
- an unsulfurated [sulfur carrier] (MNXM96151; metacycM:Unsulfurated-Sulfur-Acceptors), H4*, charge 0, SMILES [H][*]([H])([H])[H]
EC numbers: 2.8.1.6 (biotin synthase)

The same reaction in each source database:
- ModelSEED rxn28314 (RXN-5984.c): Dethiobiotin + Sulfurated-Sulfur-Acceptors = 9-mercaptodesthiobiotin + Unsulfurated-Sulfur-Acceptors
- ModelSEED rxn28315 (RXN-5984.m): Dethiobiotin + Sulfurated-Sulfur-Acceptors = 9-mercaptodesthiobiotin + Unsulfurated-Sulfur-Acceptors
